MNXR186303: reaction in the MetaNetX namespace

Reaction: Glycoprotein-L-serine-or-L-threonine + UDP-N-acetyl-alpha-D-glucosamine = UDP + H(+) + D-Glc-NAc--Glycoproteins
Mass and charge balanced.
Compounds:
- Glycoprotein-L-serine-or-L-threonine (MNXM1091412; seedM:cpd36555), C3H5NO2*3, charge 1, SMILES [*][NH2+][C@H](C([*])=O)C([*])O
- UDP-N-acetyl-alpha-D-glucosamine (MNXM1104529; chebi:57705), C17H25N3O17P2, charge -2, SMILES CC(=O)N[C@H]1[C@@H](OP(=O)([O-])OP(=O)([O-])OC[C@H]2O[C@@H](N3C=CC(=O)NC3=O)[C@H](O)[C@@H]2O)O[C@H](CO)[C@@H](O)[C@@H]1O
- UDP (MNXM1102128; chebi:58223), C9H11N2O12P2, charge -3, SMILES O=C1C=CN([C@@H]2O[C@H](COP(=O)([O-])OP(=O)([O-])[O-])[C@@H](O)[C@H]2O)C(=O)N1
- H(+) (MNXM1; mnx:PROTON), H, charge 1, SMILES [H+]
- D-Glc-NAc--Glycoproteins (MNXM744247; seedM:cpd36504), C11H18N2O7*3, charge 1, SMILES [*][NH2+][C@H](C([*])=O)C([*])O[C@@H]1O[C@H](CO)[C@@H](O)[C@H](O)[C@H]1NC(C)=O

The same reaction in each source database:
- ModelSEED rxn45440: UDP-N-acetylglucosamine + Glycoprotein-L-serine-or-L-threonine = UDP + D-Glc-NAc--Glycoproteins
